Caption: CSC-Exos regulate cancer cells to evade immune surveillance. MiRNAs contained in nasopharyngeal carcinoma (NPC) cell-derived exosomes downregulate the MAPKI and JAK/STAT pathways to impair T-cell proliferation, differentiation, and cytokine secretion. miRNA-21 and miRNA-29a can bind to Toll-like receptor 8 (TLR8) on the surface of tumor-associated macrophages through the action of CSC-Exos, triggering the NF-κB pathway and the secretion of interleukin-6 (IL-6) to induce evasion of immune surveillance. Exosomes derived from pancreatic cancer (PaCa) cells contain miR-212-3p, which inhibits the expression of regulatory factor X-associated protein (RFXAP), resulting in a decrease in the expression of MHC II molecules (molecules on the surface of B cells) and induction of immune tolerance. Breast cancer-derived exosomes inhibit the proliferation of T cells through TGF-β1, interfering with normal immune system function. The lncRNA KCNQ1OT1 loaded in colorectal cancer cell-derived exosomes (CRC-Exos) mediates the miR-30a-5p/USP22 pathway to regulate the ubiquitination of PD-L1 and inhibits the CD8+ T-cell response, thereby promoting colorectal cancer cell evasion of immune surveillance. Macrophage immunomodulation by breast cancer cell-derived exosomes requires Toll-like receptor 2-mediated activation of the NF-κB pathway, which induces pro-inflammatory activity of distant macrophages in cancer progression.
Paper: The Role of Cancer Stem Cell-Derived Exosomes in Cancer Progression. Xueting Li, et al. Stem Cells Int. 2022;2022:9133658. PMC9095362, F4
Pathway figure: Cancer Stem Cell-Derived Exosomes in Cancer Progression
